Reactions recorded in HMDB (Homo sapiens)

5,7-dihydroxy-8-[3,4,5-trihydroxy-6-(hydroxymethyl)oxan-2-yl]-6-(3,4,5-trihydroxyoxan-2-yl)-2-(2,4,5-trihydroxyphenyl)-4H-chromen-4-one = 6-(2-{5,7-dihydroxy-4-oxo-8-[3,4,5-trihydroxy-6-(hydroxymethyl)oxan-2-yl]-6-(3,4,5-trihydroxyoxan-2-yl)-4H-chromen-2-yl}-4,5-dihydroxyphenoxy)-3,4,5-trihydroxyoxane-2-carboxylic acid
5,7-dihydroxy-8-[3,4,5-trihydroxy-6-(hydroxymethyl)oxan-2-yl]-6-(3,4,5-trihydroxyoxan-2-yl)-2-(2,4,5-trihydroxyphenyl)-4H-chromen-4-one = 6-(4-{5,7-dihydroxy-4-oxo-8-[3,4,5-trihydroxy-6-(hydroxymethyl)oxan-2-yl]-6-(3,4,5-trihydroxyoxan-2-yl)-4H-chromen-2-yl}-2,5-dihydroxyphenoxy)-3,4,5-trihydroxyoxane-2-carboxylic acid
5,7-dihydroxy-8-[3,4,5-trihydroxy-6-(hydroxymethyl)oxan-2-yl]-6-(3,4,5-trihydroxyoxan-2-yl)-2-(2,4,5-trihydroxyphenyl)-4H-chromen-4-one = 6-(5-{5,7-dihydroxy-4-oxo-8-[3,4,5-trihydroxy-6-(hydroxymethyl)oxan-2-yl]-6-(3,4,5-trihydroxyoxan-2-yl)-4H-chromen-2-yl}-2,4-dihydroxyphenoxy)-3,4,5-trihydroxyoxane-2-carboxylic acid
5,7-dihydroxy-8-[3,4,5-trihydroxy-6-(hydroxymethyl)oxan-2-yl]-6-(3,4,5-trihydroxyoxan-2-yl)-2-(2,4,5-trihydroxyphenyl)-4H-chromen-4-one = 3,4,5-trihydroxy-6-({5-hydroxy-4-oxo-8-[3,4,5-trihydroxy-6-(hydroxymethyl)oxan-2-yl]-6-(3,4,5-trihydroxyoxan-2-yl)-2-(2,4,5-trihydroxyphenyl)-4H-chromen-7-yl}oxy)oxane-2-carboxylic acid
5,7-dihydroxy-8-[3,4,5-trihydroxy-6-(hydroxymethyl)oxan-2-yl]-6-(3,4,5-trihydroxyoxan-2-yl)-2-(2,4,5-trihydroxyphenyl)-4H-chromen-4-one = 3,4,5-trihydroxy-6-({7-hydroxy-4-oxo-8-[3,4,5-trihydroxy-6-(hydroxymethyl)oxan-2-yl]-6-(3,4,5-trihydroxyoxan-2-yl)-2-(2,4,5-trihydroxyphenyl)-4H-chromen-5-yl}oxy)oxane-2-carboxylic acid
5,7-dihydroxy-8-[3,4,5-trihydroxy-6-(hydroxymethyl)oxan-2-yl]-6-(3,4,5-trihydroxyoxan-2-yl)-2-(2,4,5-trihydroxyphenyl)-4H-chromen-4-one = ({6-[5,7-dihydroxy-4-oxo-6-(3,4,5-trihydroxyoxan-2-yl)-2-(2,4,5-trihydroxyphenyl)-4H-chromen-8-yl]-3,4,5-trihydroxyoxan-2-yl}methoxy)sulfonic acid
5,7-dihydroxy-8-[3,4,5-trihydroxy-6-(hydroxymethyl)oxan-2-yl]-6-(3,4,5-trihydroxyoxan-2-yl)-2-(2,4,5-trihydroxyphenyl)-4H-chromen-4-one = (2-{5,7-dihydroxy-4-oxo-8-[3,4,5-trihydroxy-6-(hydroxymethyl)oxan-2-yl]-2-(2,4,5-trihydroxyphenyl)-4H-chromen-6-yl}-4,5-dihydroxyoxan-3-yl)oxidanesulfonic acid
5,7-dihydroxy-8-[3,4,5-trihydroxy-6-(hydroxymethyl)oxan-2-yl]-6-(3,4,5-trihydroxyoxan-2-yl)-2-(2,4,5-trihydroxyphenyl)-4H-chromen-4-one = (2-{5,7-dihydroxy-4-oxo-8-[3,4,5-trihydroxy-6-(hydroxymethyl)oxan-2-yl]-2-(2,4,5-trihydroxyphenyl)-4H-chromen-6-yl}-3,5-dihydroxyoxan-4-yl)oxidanesulfonic acid
5,7-dihydroxy-8-[3,4,5-trihydroxy-6-(hydroxymethyl)oxan-2-yl]-6-(3,4,5-trihydroxyoxan-2-yl)-2-(2,4,5-trihydroxyphenyl)-4H-chromen-4-one = (6-{5,7-dihydroxy-4-oxo-8-[3,4,5-trihydroxy-6-(hydroxymethyl)oxan-2-yl]-2-(2,4,5-trihydroxyphenyl)-4H-chromen-6-yl}-4,5-dihydroxyoxan-3-yl)oxidanesulfonic acid
5,7-dihydroxy-8-[3,4,5-trihydroxy-6-(hydroxymethyl)oxan-2-yl]-6-(3,4,5-trihydroxyoxan-2-yl)-2-(2,4,5-trihydroxyphenyl)-4H-chromen-4-one = {6-[5,7-dihydroxy-4-oxo-6-(3,4,5-trihydroxyoxan-2-yl)-2-(2,4,5-trihydroxyphenyl)-4H-chromen-8-yl]-4,5-dihydroxy-2-(hydroxymethyl)oxan-3-yl}oxidanesulfonic acid
5,7-dihydroxy-8-[3,4,5-trihydroxy-6-(hydroxymethyl)oxan-2-yl]-6-(3,4,5-trihydroxyoxan-2-yl)-2-(2,4,5-trihydroxyphenyl)-4H-chromen-4-one = {2-[5,7-dihydroxy-4-oxo-6-(3,4,5-trihydroxyoxan-2-yl)-2-(2,4,5-trihydroxyphenyl)-4H-chromen-8-yl]-3,5-dihydroxy-6-(hydroxymethyl)oxan-4-yl}oxidanesulfonic acid
5,7-dihydroxy-8-[3,4,5-trihydroxy-6-(hydroxymethyl)oxan-2-yl]-6-(3,4,5-trihydroxyoxan-2-yl)-2-(2,4,5-trihydroxyphenyl)-4H-chromen-4-one = {2-[5,7-dihydroxy-4-oxo-6-(3,4,5-trihydroxyoxan-2-yl)-2-(2,4,5-trihydroxyphenyl)-4H-chromen-8-yl]-4,5-dihydroxy-6-(hydroxymethyl)oxan-3-yl}oxidanesulfonic acid
5,7-dihydroxy-8-[3,4,5-trihydroxy-6-(hydroxymethyl)oxan-2-yl]-6-(3,4,5-trihydroxyoxan-2-yl)-2-(2,4,5-trihydroxyphenyl)-4H-chromen-4-one = 2-(2,5-dihydroxy-4-methoxyphenyl)-5,7-dihydroxy-8-[3,4,5-trihydroxy-6-(hydroxymethyl)oxan-2-yl]-6-(3,4,5-trihydroxyoxan-2-yl)-4H-chromen-4-one
5,7-dihydroxy-2-(3-hydroxyphenyl)-8-[3,4,5-trihydroxy-6-(hydroxymethyl)oxan-2-yl]-6-(3,4,5-trihydroxyoxan-2-yl)-4H-chromen-4-one = 6-(3-{5,7-dihydroxy-4-oxo-8-[3,4,5-trihydroxy-6-(hydroxymethyl)oxan-2-yl]-6-(3,4,5-trihydroxyoxan-2-yl)-4H-chromen-2-yl}phenoxy)-3,4,5-trihydroxyoxane-2-carboxylic acid
5,7-dihydroxy-2-(3-hydroxyphenyl)-8-[3,4,5-trihydroxy-6-(hydroxymethyl)oxan-2-yl]-6-(3,4,5-trihydroxyoxan-2-yl)-4H-chromen-4-one = 3,4,5-trihydroxy-6-{[5-hydroxy-2-(3-hydroxyphenyl)-4-oxo-8-[3,4,5-trihydroxy-6-(hydroxymethyl)oxan-2-yl]-6-(3,4,5-trihydroxyoxan-2-yl)-4H-chromen-7-yl]oxy}oxane-2-carboxylic acid
5,7-dihydroxy-2-(3-hydroxyphenyl)-8-[3,4,5-trihydroxy-6-(hydroxymethyl)oxan-2-yl]-6-(3,4,5-trihydroxyoxan-2-yl)-4H-chromen-4-one = 3,4,5-trihydroxy-6-{[7-hydroxy-2-(3-hydroxyphenyl)-4-oxo-8-[3,4,5-trihydroxy-6-(hydroxymethyl)oxan-2-yl]-6-(3,4,5-trihydroxyoxan-2-yl)-4H-chromen-5-yl]oxy}oxane-2-carboxylic acid
5,7-dihydroxy-2-(3-hydroxyphenyl)-8-[3,4,5-trihydroxy-6-(hydroxymethyl)oxan-2-yl]-6-(3,4,5-trihydroxyoxan-2-yl)-4H-chromen-4-one = (3-{5,7-dihydroxy-4-oxo-8-[3,4,5-trihydroxy-6-(hydroxymethyl)oxan-2-yl]-6-(3,4,5-trihydroxyoxan-2-yl)-4H-chromen-2-yl}phenyl)oxidanesulfonic acid
5,7-dihydroxy-2-(3-hydroxyphenyl)-8-[3,4,5-trihydroxy-6-(hydroxymethyl)oxan-2-yl]-6-(3,4,5-trihydroxyoxan-2-yl)-4H-chromen-4-one = ({6-[5,7-dihydroxy-2-(3-hydroxyphenyl)-4-oxo-6-(3,4,5-trihydroxyoxan-2-yl)-4H-chromen-8-yl]-3,4,5-trihydroxyoxan-2-yl}methoxy)sulfonic acid
5,7-dihydroxy-2-(3-hydroxyphenyl)-8-[3,4,5-trihydroxy-6-(hydroxymethyl)oxan-2-yl]-6-(3,4,5-trihydroxyoxan-2-yl)-4H-chromen-4-one = {2-[5,7-dihydroxy-2-(3-hydroxyphenyl)-4-oxo-8-[3,4,5-trihydroxy-6-(hydroxymethyl)oxan-2-yl]-4H-chromen-6-yl]-4,5-dihydroxyoxan-3-yl}oxidanesulfonic acid
5,7-dihydroxy-2-(3-hydroxyphenyl)-8-[3,4,5-trihydroxy-6-(hydroxymethyl)oxan-2-yl]-6-(3,4,5-trihydroxyoxan-2-yl)-4H-chromen-4-one = {2-[5,7-dihydroxy-2-(3-hydroxyphenyl)-4-oxo-8-[3,4,5-trihydroxy-6-(hydroxymethyl)oxan-2-yl]-4H-chromen-6-yl]-3,5-dihydroxyoxan-4-yl}oxidanesulfonic acid
5,7-dihydroxy-2-(3-hydroxyphenyl)-8-[3,4,5-trihydroxy-6-(hydroxymethyl)oxan-2-yl]-6-(3,4,5-trihydroxyoxan-2-yl)-4H-chromen-4-one = {6-[5,7-dihydroxy-2-(3-hydroxyphenyl)-4-oxo-8-[3,4,5-trihydroxy-6-(hydroxymethyl)oxan-2-yl]-4H-chromen-6-yl]-4,5-dihydroxyoxan-3-yl}oxidanesulfonic acid
5,7-dihydroxy-2-(3-hydroxyphenyl)-8-[3,4,5-trihydroxy-6-(hydroxymethyl)oxan-2-yl]-6-(3,4,5-trihydroxyoxan-2-yl)-4H-chromen-4-one = {6-[5,7-dihydroxy-2-(3-hydroxyphenyl)-4-oxo-6-(3,4,5-trihydroxyoxan-2-yl)-4H-chromen-8-yl]-4,5-dihydroxy-2-(hydroxymethyl)oxan-3-yl}oxidanesulfonic acid
5,7-dihydroxy-2-(3-hydroxyphenyl)-8-[3,4,5-trihydroxy-6-(hydroxymethyl)oxan-2-yl]-6-(3,4,5-trihydroxyoxan-2-yl)-4H-chromen-4-one = {2-[5,7-dihydroxy-2-(3-hydroxyphenyl)-4-oxo-6-(3,4,5-trihydroxyoxan-2-yl)-4H-chromen-8-yl]-3,5-dihydroxy-6-(hydroxymethyl)oxan-4-yl}oxidanesulfonic acid
5,7-dihydroxy-2-(3-hydroxyphenyl)-8-[3,4,5-trihydroxy-6-(hydroxymethyl)oxan-2-yl]-6-(3,4,5-trihydroxyoxan-2-yl)-4H-chromen-4-one = {2-[5,7-dihydroxy-2-(3-hydroxyphenyl)-4-oxo-6-(3,4,5-trihydroxyoxan-2-yl)-4H-chromen-8-yl]-4,5-dihydroxy-6-(hydroxymethyl)oxan-3-yl}oxidanesulfonic acid
2-hydroxy-11-(2-methoxyphenyl)-4,6,10-trioxatricyclo[7.4.0.0³,⁷]trideca-1,3(7),8-trien-13-one = 3,4,5-trihydroxy-6-{[11-(2-methoxyphenyl)-13-oxo-4,6,10-trioxatricyclo[7.4.0.0³,⁷]trideca-1,3(7),8-trien-2-yl]oxy}oxane-2-carboxylic acid
12-hydroxy-2-methoxy-11-(2-methoxyphenyl)-4,6,10-trioxatricyclo[7.4.0.0³,⁷]trideca-1,3(7),8-trien-13-one = 3,4,5-trihydroxy-6-{[2-methoxy-11-(2-methoxyphenyl)-13-oxo-4,6,10-trioxatricyclo[7.4.0.0³,⁷]trideca-1,3(7),8-trien-12-yl]oxy}oxane-2-carboxylic acid
2-methoxy-11-(2-methoxyphenyl)-4,6,10-trioxatricyclo[7.4.0.0³,⁷]trideca-1,3(7),8-trien-13-ol = 3,4,5-trihydroxy-6-{[2-methoxy-11-(2-methoxyphenyl)-4,6,10-trioxatricyclo[7.4.0.0³,⁷]trideca-1,3(7),8-trien-13-yl]oxy}oxane-2-carboxylic acid
7-hydroxy-6-(4-hydroxy-3-methylbut-2-en-1-yl)-8-methoxy-3-(2-methylbut-3-en-2-yl)-2H-chromen-2-one = 3,4,5-trihydroxy-6-{[6-(4-hydroxy-3-methylbut-2-en-1-yl)-8-methoxy-3-(2-methylbut-3-en-2-yl)-2-oxo-2H-chromen-7-yl]oxy}oxane-2-carboxylic acid
7-hydroxy-8-methoxy-6-(3-methylbut-2-en-1-yl)-3-[2-(oxiran-2-yl)propan-2-yl]-2H-chromen-2-one = 3,4,5-trihydroxy-6-{[8-methoxy-6-(3-methylbut-2-en-1-yl)-3-[2-(oxiran-2-yl)propan-2-yl]-2-oxo-2H-chromen-7-yl]oxy}oxane-2-carboxylic acid
6-[(3,3-dimethyloxiran-2-yl)methyl]-7-hydroxy-8-methoxy-3-(2-methylbut-3-en-2-yl)-2H-chromen-2-one = 6-({6-[(3,3-dimethyloxiran-2-yl)methyl]-8-methoxy-3-(2-methylbut-3-en-2-yl)-2-oxo-2H-chromen-7-yl}oxy)-3,4,5-trihydroxyoxane-2-carboxylic acid
7-hydroxy-3-(1-hydroxy-2-methylbut-3-en-2-yl)-8-methoxy-6-(3-methylbut-2-en-1-yl)-2H-chromen-2-one = 3,4,5-trihydroxy-6-{[3-(1-hydroxy-2-methylbut-3-en-2-yl)-8-methoxy-6-(3-methylbut-2-en-1-yl)-2-oxo-2H-chromen-7-yl]oxy}oxane-2-carboxylic acid
7-hydroxy-6-[(2E)-4-hydroxy-3-methylbut-2-en-1-yl]-3-(2-methylbut-3-en-2-yl)-2H-chromen-2-one = 3,4,5-trihydroxy-6-({6-[(2E)-4-hydroxy-3-methylbut-2-en-1-yl]-3-(2-methylbut-3-en-2-yl)-2-oxo-2H-chromen-7-yl}oxy)oxane-2-carboxylic acid
10-[(2E)-4-hydroxy-3-methylbut-2-en-1-yl]-8,8-dimethyl-3-(2-methylbut-3-en-2-yl)-2H,8H-pyrano[3,2-g]chromen-2-one = 6-{[(2E)-4-[2,2-dimethyl-7-(2-methylbut-3-en-2-yl)-8-oxo-2H,8H-pyrano[3,2-g]chromen-10-yl]-2-methylbut-2-en-1-yl]oxy}-3,4,5-trihydroxyoxane-2-carboxylic acid
10-[(2E)-4-hydroxy-3-methylbut-2-en-1-yl]-8,8-dimethyl-3-(2-methylbut-3-en-2-yl)-2H,8H-pyrano[3,2-g]chromen-2-one = {[(2E)-4-[2,2-dimethyl-7-(2-methylbut-3-en-2-yl)-8-oxo-2H,8H-pyrano[3,2-g]chromen-10-yl]-2-methylbut-2-en-1-yl]oxy}sulfonic acid
10-(4-hydroxy-3-methylbut-2-en-1-yl)-8,8-dimethyl-3-(2-methylbut-3-en-2-yl)-2H,8H-pyrano[3,2-g]chromen-2-one = 6-({4-[2,2-dimethyl-7-(2-methylbut-3-en-2-yl)-8-oxo-2H,8H-pyrano[3,2-g]chromen-10-yl]-2-methylbut-2-en-1-yl}oxy)-3,4,5-trihydroxyoxane-2-carboxylic acid
10-(4-hydroxy-3-methylbut-2-en-1-yl)-8,8-dimethyl-3-(2-methylbut-3-en-2-yl)-2H,8H-pyrano[3,2-g]chromen-2-one = ({4-[2,2-dimethyl-7-(2-methylbut-3-en-2-yl)-8-oxo-2H,8H-pyrano[3,2-g]chromen-10-yl]-2-methylbut-2-en-1-yl}oxy)sulfonic acid
8,8-dimethyl-10-(3-methylbut-2-en-1-yl)-3-[2-(oxiran-2-yl)propan-2-yl]-2H,8H-pyrano[3,2-g]chromen-2-one = 2-amino-4-({1-[(carboxymethyl)-C-hydroxycarbonimidoyl]-2-({3-[8,8-dimethyl-10-(3-methylbut-2-en-1-yl)-2-oxo-2H,8H-pyrano[3,2-g]chromen-3-yl]-1-hydroxy-3-methylbutan-2-yl}sulfanyl)ethyl}-C-hydroxycarbonimidoyl)butanoic acid
10-[(3,3-dimethyloxiran-2-yl)methyl]-8,8-dimethyl-3-(2-methylbut-3-en-2-yl)-2H,8H-pyrano[3,2-g]chromen-2-one = 2-amino-4-({1-[(carboxymethyl)-C-hydroxycarbonimidoyl]-2-({1-[2,2-dimethyl-7-(2-methylbut-3-en-2-yl)-8-oxo-2H,8H-pyrano[3,2-g]chromen-10-yl]-3-hydroxy-3-methylbutan-2-yl}sulfanyl)ethyl}-C-hydroxycarbonimidoyl)butanoic acid
10-[(3,3-dimethyloxiran-2-yl)methyl]-8,8-dimethyl-3-(2-methylbut-3-en-2-yl)-2H,8H-pyrano[3,2-g]chromen-2-one = 2-amino-4-({1-[(carboxymethyl)-C-hydroxycarbonimidoyl]-2-({4-[2,2-dimethyl-7-(2-methylbut-3-en-2-yl)-8-oxo-2H,8H-pyrano[3,2-g]chromen-10-yl]-3-hydroxy-2-methylbutan-2-yl}sulfanyl)ethyl}-C-hydroxycarbonimidoyl)butanoic acid
14,14-dimethyl-2-(3-methylbut-2-en-1-yl)-6-(2-methylbut-3-en-2-yl)-4,12,15-trioxatetracyclo[8.5.0.0³,⁸.0¹¹,¹³]pentadeca-1(10),2,6,8-tetraen-5-one = 2-amino-4-({1-[(carboxymethyl)-C-hydroxycarbonimidoyl]-2-{[4-hydroxy-2,2-dimethyl-10-(3-methylbut-2-en-1-yl)-7-(2-methylbut-3-en-2-yl)-8-oxo-2H,3H,4H,8H-pyrano[3,2-g]chromen-3-yl]sulfanyl}ethyl}-C-hydroxycarbonimidoyl)butanoic acid
14,14-dimethyl-2-(3-methylbut-2-en-1-yl)-6-(2-methylbut-3-en-2-yl)-4,12,15-trioxatetracyclo[8.5.0.0³,⁸.0¹¹,¹³]pentadeca-1(10),2,6,8-tetraen-5-one = 2-amino-4-({1-[(carboxymethyl)-C-hydroxycarbonimidoyl]-2-{[3-hydroxy-2,2-dimethyl-10-(3-methylbut-2-en-1-yl)-7-(2-methylbut-3-en-2-yl)-8-oxo-2H,3H,4H,8H-pyrano[3,2-g]chromen-4-yl]sulfanyl}ethyl}-C-hydroxycarbonimidoyl)butanoic acid
3-(1-hydroxy-2-methylbut-3-en-2-yl)-8,8-dimethyl-10-(3-methylbut-2-en-1-yl)-2H,8H-pyrano[3,2-g]chromen-2-one = 6-({2-[8,8-dimethyl-10-(3-methylbut-2-en-1-yl)-2-oxo-2H,8H-pyrano[3,2-g]chromen-3-yl]-2-methylbut-3-en-1-yl}oxy)-3,4,5-trihydroxyoxane-2-carboxylic acid
3-(1-hydroxy-2-methylbut-3-en-2-yl)-8,8-dimethyl-10-(3-methylbut-2-en-1-yl)-2H,8H-pyrano[3,2-g]chromen-2-one = ({2-[8,8-dimethyl-10-(3-methylbut-2-en-1-yl)-2-oxo-2H,8H-pyrano[3,2-g]chromen-3-yl]-2-methylbut-3-en-1-yl}oxy)sulfonic acid
8-(hydroxymethyl)-8-methyl-10-(3-methylbut-2-en-1-yl)-3-(2-methylbut-3-en-2-yl)-2H,8H-pyrano[3,2-g]chromen-2-one = 3,4,5-trihydroxy-6-{[2-methyl-10-(3-methylbut-2-en-1-yl)-7-(2-methylbut-3-en-2-yl)-8-oxo-2H,8H-pyrano[3,2-g]chromen-2-yl]methoxy}oxane-2-carboxylic acid
8-(hydroxymethyl)-8-methyl-10-(3-methylbut-2-en-1-yl)-3-(2-methylbut-3-en-2-yl)-2H,8H-pyrano[3,2-g]chromen-2-one = {[2-methyl-10-(3-methylbut-2-en-1-yl)-7-(2-methylbut-3-en-2-yl)-8-oxo-2H,8H-pyrano[3,2-g]chromen-2-yl]methoxy}sulfonic acid
7-methoxy-3-[2-(oxiran-2-yl)propan-2-yl]-2H-chromen-2-one = 2-amino-4-({1-[(carboxymethyl)-C-hydroxycarbonimidoyl]-2-{[1-hydroxy-3-(7-methoxy-2-oxo-2H-chromen-3-yl)-3-methylbutan-2-yl]sulfanyl}ethyl}-C-hydroxycarbonimidoyl)butanoic acid
4-{[(2Z)-7-hydroxy-3-(hydroxymethyl)-6,6-dimethylhept-2-en-1-yl]oxy}-7H-furo[3,2-g]chromen-7-one = 3,4,5-trihydroxy-6-{[(2Z)-6-hydroxy-5,5-dimethyl-2-[2-({7-oxo-7H-furo[3,2-g]chromen-4-yl}oxy)ethylidene]hexyl]oxy}oxane-2-carboxylic acid
4-{[(2Z)-7-hydroxy-3-(hydroxymethyl)-6,6-dimethylhept-2-en-1-yl]oxy}-7H-furo[3,2-g]chromen-7-one = 3,4,5-trihydroxy-6-{[(5Z)-6-hydroxy-2,2-dimethyl-5-[2-({7-oxo-7H-furo[3,2-g]chromen-4-yl}oxy)ethylidene]hexyl]oxy}oxane-2-carboxylic acid
4-{[3-(4-hydroxy-3,3-dimethylbutyl)-3-methyloxiran-2-yl]methoxy}-7H-furo[3,2-g]chromen-7-one = 6-(2,2-dimethyl-4-{2-methyl-3-[({7-oxo-7H-furo[3,2-g]chromen-4-yl}oxy)methyl]oxiran-2-yl}butoxy)-3,4,5-trihydroxyoxane-2-carboxylic acid
4-{[3-(4-hydroxy-3,3-dimethylbutyl)-3-methyloxiran-2-yl]methoxy}-7H-furo[3,2-g]chromen-7-one = 2-amino-4-({1-[(carboxymethyl)-C-hydroxycarbonimidoyl]-2-{[3,7-dihydroxy-3,6,6-trimethyl-1-({7-oxo-7H-furo[3,2-g]chromen-4-yl}oxy)heptan-2-yl]sulfanyl}ethyl}-C-hydroxycarbonimidoyl)butanoic acid
4-{[3-(4-hydroxy-3,3-dimethylbutyl)-3-methyloxiran-2-yl]methoxy}-7H-furo[3,2-g]chromen-7-one = 2-amino-4-({1-[(carboxymethyl)-C-hydroxycarbonimidoyl]-2-{[2,7-dihydroxy-3,6,6-trimethyl-1-({7-oxo-7H-furo[3,2-g]chromen-4-yl}oxy)heptan-3-yl]sulfanyl}ethyl}-C-hydroxycarbonimidoyl)butanoic acid
4-{[(2E)-7-hydroxy-6-(hydroxymethyl)-3,6-dimethylhept-2-en-1-yl]oxy}-7H-furo[3,2-g]chromen-7-one = 3,4,5-trihydroxy-6-{3-hydroxy-2-methyl-2-[(3E)-3-methyl-5-({7-oxo-7H-furo[3,2-g]chromen-4-yl}oxy)pent-3-en-1-yl]propoxy}oxane-2-carboxylic acid
(5Z)-5-(hydroxymethyl)-2,2-dimethyl-7-({7-oxo-7H-furo[3,2-g]chromen-4-yl}oxy)hept-5-enoic acid = 6-{[(2Z)-5-carboxy-5,5-dimethyl-2-[2-({7-oxo-7H-furo[3,2-g]chromen-4-yl}oxy)ethylidene]pentyl]oxy}-3,4,5-trihydroxyoxane-2-carboxylic acid
(5Z)-5-(hydroxymethyl)-2,2-dimethyl-7-({7-oxo-7H-furo[3,2-g]chromen-4-yl}oxy)hept-5-enoic acid = 3,4,5-trihydroxy-6-{[(5Z)-5-(hydroxymethyl)-2,2-dimethyl-7-({7-oxo-7H-furo[3,2-g]chromen-4-yl}oxy)hept-5-enoyl]oxy}oxane-2-carboxylic acid
2,2-dimethyl-4-{2-methyl-3-[({7-oxo-7H-furo[3,2-g]chromen-4-yl}oxy)methyl]oxiran-2-yl}butanoic acid = 6-[(2,2-dimethyl-4-{2-methyl-3-[({7-oxo-7H-furo[3,2-g]chromen-4-yl}oxy)methyl]oxiran-2-yl}butanoyl)oxy]-3,4,5-trihydroxyoxane-2-carboxylic acid
2,2-dimethyl-4-{2-methyl-3-[({7-oxo-7H-furo[3,2-g]chromen-4-yl}oxy)methyl]oxiran-2-yl}butanoic acid = 6-({2-[(4-amino-4-carboxy-1-hydroxybutylidene)amino]-2-[(carboxymethyl)-C-hydroxycarbonimidoyl]ethyl}sulfanyl)-5-hydroxy-2,2,5-trimethyl-7-({7-oxo-7H-furo[3,2-g]chromen-4-yl}oxy)heptanoic acid
2,2-dimethyl-4-{2-methyl-3-[({7-oxo-7H-furo[3,2-g]chromen-4-yl}oxy)methyl]oxiran-2-yl}butanoic acid = 5-({2-[(4-amino-4-carboxy-1-hydroxybutylidene)amino]-2-[(carboxymethyl)-C-hydroxycarbonimidoyl]ethyl}sulfanyl)-6-hydroxy-2,2,5-trimethyl-7-({7-oxo-7H-furo[3,2-g]chromen-4-yl}oxy)heptanoic acid
(5E)-2-(hydroxymethyl)-2,5-dimethyl-7-({7-oxo-7H-furo[3,2-g]chromen-4-yl}oxy)hept-5-enoic acid = 6-{2-carboxy-2-methyl-2-[(3E)-3-methyl-5-({7-oxo-7H-furo[3,2-g]chromen-4-yl}oxy)pent-3-en-1-yl]ethoxy}-3,4,5-trihydroxyoxane-2-carboxylic acid
(5E)-2-(hydroxymethyl)-2,5-dimethyl-7-({7-oxo-7H-furo[3,2-g]chromen-4-yl}oxy)hept-5-enoic acid = 3,4,5-trihydroxy-6-{[(5E)-2-(hydroxymethyl)-2,5-dimethyl-7-({7-oxo-7H-furo[3,2-g]chromen-4-yl}oxy)hept-5-enoyl]oxy}oxane-2-carboxylic acid
6-[3-(3,4-dimethoxyphenyl)oxiran-2-yl]-4-methoxy-2H-pyran-2-one = 2-amino-4-({1-[(carboxymethyl)-C-hydroxycarbonimidoyl]-2-{[1-(3,4-dimethoxyphenyl)-2-hydroxy-2-(4-methoxy-2-oxo-2H-pyran-6-yl)ethyl]sulfanyl}ethyl}-C-hydroxycarbonimidoyl)butanoic acid